Organism: Mus musculus
Source: CORUM 5.0

Subunits:
- Nrip1
- Rara
- Rxrb

Complex: Nrip1-Rara-Rxrb complex